Pathway figure: The cyclin D1–CDK4/6–RB pathway in breast cancer.The role of the cyclin D1–CDK4/6-RB pathway in breast cancer cells, including cross talk with other oncogenic signaling pathways
Paper: CDK4/6 inhibition in breast cancer: current practice and future directions. Sonia Pernas, et al. Ther Adv Med Oncol. 2018;10:1758835918786451. PMC6050811, F1
Automatic matches of the figure's words to Homo sapiens gene names (unchecked): EGFR, TSC2, AR, MTOR, CCND1, CDK4, CDK6

Caption: The role of the cyclin D1–CDK4/6–RB pathway in breast cancer.The role of the cyclin D1–CDK4/6-RB pathway in breast cancer cells, including cross talk with other oncogenic signaling pathways. Mitogenic forces including ER transcriptional activity and signaling through ERBB2/PI3K/AKT/mTOR increase cyclin D1 levels, activating CDK4/6 and promoting cellular progression to the S phase. There is extensive crosstalk between the PI3K and CDK4/6 pathways: not only does PI3K pathway activity increase cyclin D1 levels, but the cyclin D–CDK4/6 complex can modulate TSC2 phosphorylation and hence mTORC1 activity. Combined inhibition of CDK4/6 and nodes in the PI3K pathway can thus maximally suppress mTORC1 activity as well as RB phosphorylation, inhibiting two promoters of S phase progression. Furthermore, suppression of E2F activity can modulate the tumor cell epigenome, rendering tumor cells more immunogenic and providing a rationale for CDK4/6-immunotherapy combinations.AR, androgen receptor; EGFR, epidermal growth factor receptor; ER, estrogen receptor; HER, human epidermal growth factor receptor; mTOR, mammalian target of rapamycin; PI3K, phosphoinositide-3-kinase; RB, retinoblastoma protein, TSC2, tuberous sclerosis complex 2 (tuberin).
